MNXR199225: reaction in the MetaNetX namespace

Reaction: deacetylipecoside = ipecoside
Not balanced or not checked.

The same reaction in each source database:
- KEGG R13192: Deacetylipecoside <=> Ipecoside
